Reaction: UDP-N-acetylmuramoyl-L-alanyl-D-glutamyl-L-ornithyl-D-alanyl-D-alanine + L-Analyl-RNA = UDP-N-acetylmuramoyl-L-alanyl-D-glutamyl-N6-(L-alanyl)-L-ornithyl-D- alanyl-D-alanine + RNA
Not balanced or not checked.
Compounds:
- UDP-N-acetylmuramoyl-L-alanyl-D-glutamyl-L-ornithyl-D-alanyl-D-alanine (MNXM163915; sabiorkM:27400)
- L-Analyl-RNA (MNXM168093; sabiorkM:27403)
- UDP-N-acetylmuramoyl-L-alanyl-D-glutamyl-N6-(L-alanyl)-L-ornithyl-D- alanyl-D-alanine (MNXM165228; sabiorkM:27402)
- RNA (MNXM90337; keggC:C00046), C15H26O19P3*3, charge 0, SMILES [*][C@@H]1O[C@H](COP(=O)(O)O[C@H]2[C@@H](O)[C@H]([*])O[C@@H]2COP(=O)(O)O[C@H]2[C@@H](O)[C@H]([*])O[C@@H]2COP(=O)(O)O)[C@@H](O)[C@H]1O

The same reaction in each source database:
- SABIO-RK: UDP-N-acetylmuramoyl-L-alanyl-D-glutamyl-L-ornithyl-D-alanyl-D-alanine + L-Analyl-RNA = RNA + UDP-N-acetylmuramoyl-L-alanyl-D-glutamyl-N6-(L-alanyl)-L-ornithyl-D- alanyl-D-alanine

Names: UDP-N-acetylmuramoylpentapeptide-lysine N(6)-alanyltransferase
EC numbers: 2.3.2.10 (UDP-N-acetylmuramoylpentapeptide-lysine N(6)-alanyltransferase)
Source identifiers: SABIO-RK 12122
MetaNetX MNXR131096
